# Pcr1 (pcr1, PA1699); also called pcr1

Organism: Pseudomonas aeruginosa PAO1
Location: Extracellular
General function: negative regulation of protein secretion, protein secretion by the type III secretion system
Specific function: protein binding, protein binding